Ortholog: GMP synthase (glutamine-hydrolysing)
KEGG ortholog K01951
Symbol: guaA, GMPS
EC: 6.3.5.2

## Reactions catalysed
ATP + Xanthosine 5'-phosphate + Ammonia <=> AMP + Diphosphate + GMP (R01230)
ATP + Xanthosine 5'-phosphate + L-Glutamine + H2O <=> AMP + Diphosphate + GMP + L-Glutamate (R01231)
6-Thioxanthine 5'-monophosphate + ATP + L-Glutamine + H2O <=> 6-Thioguanosine monophosphate + AMP + Diphosphate + L-Glutamate (R08244)

## Pathways
Purine metabolism (map00230)
Drug metabolism - other enzymes (map00983)
Metabolic pathways (map01100)
Nucleotide metabolism (map01232)

## Modules
Guanine ribonucleotide biosynthesis, IMP => GDP,GTP (M00050)

## Functional classification
KEGG Orthology (KO) > Brite Hierarchies > Protein families: metabolism > Peptidases and inhibitors
Enzymes > 6. Ligases > 6.3  Forming carbon-nitrogen bonds > 6.3.5  Carbon-nitrogen ligases with glutamine as amido-N-donor > 6.3.5.2  GMP synthase (glutamine-hydrolysing)
Peptidases and inhibitors > Cysteine peptidases > Family C26: gamma-glutamyl hydrolase family

## Genes in model organisms
Homo sapiens (human): GMPS
Mus musculus (house mouse): Gmps
Drosophila melanogaster (fruit fly): bur
Caenorhabditis elegans (nematode): gmps-1
Saccharomyces cerevisiae (budding yeast): GUA1
Arabidopsis thaliana (thale cress): AT1G63660
Escherichia coli K-12 MG1655: guaA
Bacillus subtilis subsp. subtilis 168: guaA
Rattus norvegicus (rat): Gmps
Danio rerio (zebrafish): gmps
Schizosaccharomyces pombe (fission yeast): gua2
Oryza sativa japonica (Japanese rice): 4345281
Mycobacterium tuberculosis H37Rv: guaA
Pseudomonas aeruginosa PAO1: guaA
Synechocystis sp. PCC 6803: guaA

## Cross-references
COG: COG0518 COG0519
GO: 0003922

## References
Hirst M et al. Human GMP synthetase. Protein purification, cloning, and functional expression of cDNA. J Biol Chem 269:23830-7 (1994) PMID:8089153
Zalkin H et al. Identification of a trpG-related glutamine amide transfer domain in Escherichia coli GMP synthetase. J Biol Chem 260:3350-4 (1985) PMID:2982857
